Schematics of spiralian embryo, TGFB superfamily cassette and larval Capitella phenotypes
Functional evidence that Activin/Nodal signaling is required for establishing the dorsal-ventral axis in the annelid Capitella teleta. Alexis R. Lanza, et al. Development. 2020 Sep 15;147(18):dev189373. PMC7522025, F1

Schematics of spiralian embryo, TGF-β superfamily cassette and larval Capitella phenotypes. (A) Capitella organizer cell 2d is shown in blue, first quartet cells are in pink. (B) General schematic depicting both branches of the TGF-β superfamily pathway and the key signaling components. Arrows indicate condensation of nuclei. (C) Phenotypes seen in stage 6 Capitella larvae following perturbations. br, brain; cb, ciliary band; nt, neurotroch; pt, prototroch; tt, telotroch.

Possible Homo sapiens genes, matched automatically to the figure's text: NODAL, SMAD5, SMAD1
